DHX30 (DEAH (Asp-Glu-Ala-His) box polypeptide 30)
Signalling relations curated in SPIKE. Organism: Homo sapiens.

- Upstream: MYC activates (+) DHX30 by transcription regulation. MYC putative target genes [Zeller 2006, PMID 17093053]
- Upstream: ATM regulates (effect not stated) DHX30 by phosphorylation
- Interacts with: SKIL (Y2H) [PMID 15231748]; NR2E3 [PMID 17255935]; NCOR1 (IP) [PMID 17255935]; CDK9 (IP) [PMID 17255935]; MYBBP1A (IP) [PMID 17255935]; TBL3 (IP) [PMID 17255935]; UBC (IP) [PMID 17255935]; HDAC1 (IP) [PMID 17255935]; SIN3A (IP) [PMID 17255935]; RBBP4 (IP) [PMID 17255935]; RBL1 (IP) [PMID 17255935]; RBBP7 (IP) [PMID 17255935]; E2F4 (IP) [PMID 17255935]; HDAC3 (IP) [PMID 17255935]